Il12rb1 (MGI:MGI:104579)
GO-CAM causal activity model. Organism: Mus musculus.

Annotated activities:
- Il12rb1 acts causally upstream of or within peptidyl-tyrosine phosphorylation (input Jak2) [mutant phenotype: PMID 11489994]
Other statements:
- Il12rb1 (located in external side of plasma membrane (part of CD4-positive, alpha-beta T cell)) [direct assay: PMID 15220916]